Transcriptional and post-translational regulation of MITF-M expression and activity (part 2 of 2)

Organism: Homo sapiens
Source: Reactome R-HSA-9856649

Part of: MITF-M-regulated melanocyte development

Steps, following the curated links (steps without a link are placed after those that make their inputs), 37 in all:

Step 28: SNAI2 binds CDH1 gene promoter
Reaction: SNAI2 + CDH1 gene → SNAI2:CDH1 gene
Takes place in: nucleoplasm
The transcription factor SNAI2 (SLUG) binds to the E-box elements in the promoter of the CDH1 (E-cadherin) gene. This is supported by chromatin immunoprecipitation in human synovial sarcoma cell lines (Saito et al, 2006), by an electromobility shift assay (EMSA) in Madin-Darby canine kidney cells (Hayashida et al, 2006) and by a reporter assay using human CDH1 gene promoter and human SNAI2 (Hajra et al. 2002). SNAI2 efficient repression and binding to human and mouse E-cadherin promoter require an intact zinc finger motif ZF3 or ZF4 (Villarejo et al. 2014).
Where:
  SNAI2:CDH1 gene = complex of SNAI2, CDH1 gene
References, PMID: 16849535, 24297167, 16943193, 11912130
Leads to: step 32
Leads on, in another pathway, to: SNAI2 represses CDH1 gene transcription (in Negative Regulation of CDH1 Gene Transcription)

Step 29: AKT3 phosphorylates TBX3
Reaction: TBX3 + ATP → ADP + p-S742 TBX3
Takes place in: nucleoplasm
Enzyme or catalyst: p-T305,S472-AKT3, protein serine/threonine kinase activity (EC 2.7.11.-)
The transcription factor TBX3 is overexpressed in many cancers, and contributes to melanoma by directly repressing CDH1 gene expression, thus contributing to changes in motility and invasiveness (Rodriguez et al, 2008; Bosserhoff et al, 2011). AKT3-dependent phosphorylation of TBX3 increases its ability to repress transcription at the CDH1 promoter (Peres and Prince, 2013; Peres et al, 2010; Peres et al, 2015; Peres et al, 2021).
Where:
  p-S742 TBX3: with O-phospho-L-serine at 742
  p-T305,S472-AKT3: with O-phospho-L-threonine at 305, O-phospho-L-serine at 472
References, PMID: 25595898, 24098938, 11323412, 18829543, 21496114, 21779450, 33744299
Leads to: step 30, step 33

Step 30: p-S742 TBX3 binds ID1 promoter
Reaction: ID1 Gene + p-S742 TBX3 → p-S742 TBX3:ID1 gene
Takes place in: nucleoplasm
AKT3-phosphorylated TBX3 binds to the promoter of ID1 to activate expression, as assessed by electrophoretic mobility shift assays, chromatin immunoprecipitation and reporter gene assays (Peres et al, 2021). ID1 is a member of the ID1 - 4 family of helix-loop-helix proteins that lack the DNA binding region and consequently act as dominant negative inhibitors of other HLH-containing proteins upon heterodimerization (Massari and Murre, 2000; reviewed in Perk et al, 2005; Ling et al, 2014). In osteoclast cells, ID1 has been shown to bind to MITF, and MITF has been shown to directly activate CDH1 expression (Lee et al, 2006; Mansky et al, 2002; Dilshat et al,2021). In melanoma cells, TBX3 also upregulates ID1 expression which prevents MITF from binding and activating the CDH1 promoter (Peres et al, 2021).
Where:
  p-S742 TBX3:ID1 gene = complex of ID1 Gene, p-S742 TBX3
References, PMID: 16034366, 25248477, 16322470, 11818451, 33744299, 10611221, 34003523
Leads to: step 32, step 31

Step 31: TBX3-dependent ID1 gene expression
Reaction: ID1 Gene → ID1
Takes place in: nucleoplasm
Activators (+): p-S742 TBX3:ID1 gene (active unit: p-S742 TBX3)
ID1-4 (Inhibitor of DNA-binding) are members of the helix-loop-helix family of proteins that lack the basic amino acids responsible for DNA binding in basic HLH proteins. HLH domain-mediated heterodimerization of an ID protein with a basic HLH protein therefore acts as a natural dominant negative inhibitor of bHLH function by preventing DNA binding (Massari and Murre, 2000). ID proteins primarily interact with members of the E family of proteins, including E12, E47, HEB and E2-2, but also interact with other bHLH proteins. ID proteins promote cell cycle progression and cell migration, and restrict cellular senescence and the differentiation of a number of progenitor cell types, including oligodendrocytes (reviewed in Perk et al, 2005; Ling et al, 2014). ID1 and ID3 proteins also have established roles in hematopoiesis (Nogueira et al, 2000; Rivera and Murre, 2001; Hong et al, 2011; Zhao et al, 2016).
ID1 is overexpressed in melanomas and promotes invasion and motility (Straume and Akslen, 2005; Zigler et al, 2011). ID1 may promote invasiveness in melanoma cells by binding and inhibiting MITF-dependent CDH1 expression. Consistent with this model, ID1 and MITF-M have been shown to interact in osteoclast cells (Mansky et al, 2002; Lee et al, 2006).
References, PMID: 16034366, 25248477, 27128622, 16189525, 16322470, 21486943, 11027551, 11818451, 21467165, 11840323, 10611221

Step 32: SNAI2 and TBX3 repress CDH1 gene expression during melanocyte development
Reaction: CDH1 gene [nucleoplasm] → CDH1(155-882) [plasma membrane]
Negative regulators: SNAI2:CDH1 gene [nucleoplasm] (active unit: SNAI2) | p-S742 TBX3:CDH1 gene [nucleoplasm] (active unit: p-S742 TBX3) | EDN1, EDN3:EDNRB [plasma membrane]
Changes in relative levels of E- and N-cadherin contribute to migration of neural crest cells during melanocyte differentiation, and also play a role during the development of melanoma (Li et al, 2001; Gupta et al, 2005; LaBonne et al, 2000; reviewed in Mort et al, 2015).
CDH1, the gene encoding E-cadherin, is downregulated during melanocyte development to allow epithelial-to-mesenchymal transition and associated cell migration to occur (Cano et al, 2000; reviewed in White and Zon, 2008). Signaling through endothelin receptor B (ENDRB) also contributes to the migration of melanocyte precursors by downregulating expression of CDH1 and upregulating expression of CDH2 encoding N-cadherin (Bagnato et al, 2004).
CDH1 expression is repressed by binding of SNAI2, also known as SLUG or SNAIL2, to E-boxes in the promoter, as demonstrated in by EMSA and ChIP in MDCK and in synovial sarcoma cell lines (Hayashida et al, 2006; Saito et al, 2006), In human breast cancer cell lines, overexpression of SNAI2 represses transcription of endogenous CDH1 gene (Hajra et al. 2002).
TBX3 is a member of the T-box transcription factor family of proteins that are involved in establishing and maintaining cell identity (Niu et al, 2021). TBX3 binds to the promoter of the CDH1 gene to repress its expression as demonstrated by EMSA, ChIP and reporter gene assay (Rodriguez et al, 2008).
Where:
  p-S742 TBX3:CDH1 gene = complex of CDH1 gene, p-S742 TBX3
  EDN1, EDN3:EDNRB = complex of EDN1, EDN3, EDNRB
  EDN1, EDN3 = any of EDN1, EDN3(97-117)
References, PMID: 16849535, 11325858, 16142232, 25670789, 16943193, 10655586, 11912130, 18829543, 10772801, 18786412, 14973117, 34897787

Step 33: p-S742 TBX3 binds CDH1 promoter
Reaction: CDH1 gene + p-S742 TBX3 → p-S742 TBX3:CDH1 gene
Takes place in: nucleoplasm
TBX3 binds to the promoter of the CDH1 gene to repress its transcription as assessed by electrophoretic mobility shift assay (EMSA), chromatin immunoprecipitation, reporter gene assays and RT-PCR (Rodriguez et al, 2008). AKT3-dependent phosphorylation of TBX3 promotes its nuclear localization, enhances its repression activity towards CDH1 and may increase its DNA binding affinity (Peres et al, 2015; Peres et al, 2021). TBX3 is overexpressed in melanoma and contributes to its migration and invasiveness, in part through regulation of CDH1 expression (Boyd et al, 2013; Peres and Prince 2013; Peres et al, 2010; Peres et al, 2017; reviewed in Khan et al, 2020).
References, PMID: 25595898, 28757416, 24098938, 18829543, 31669645, 21779450, 33744299, 23190890

Step 34: MAPK1 phosphorylates SOX10
Reaction: SOX10 + 2 ATP → 2 ADP + p-T240,T244-SOX10
Takes place in: nucleoplasm
Enzyme or catalyst: p-T185,Y187 MAPK1 dimer [cytosol], protein serine/threonine kinase activity (EC 2.7.11.-)
SOX10 is phosphorylated by MAPK1 (ERK2) at threonine residues T240 and T244. Phosphorylation inhibits SOX10 transcriptional activity and its ability to activate MITF, possibly by inhibiting the sumoylation of SOX10 at K55 by UBE2I (UBC9) as has been shown for the FOXD3 promoter (Han et al, 2018). Consistent with this, MAPK/ERK inhibition induces SOX10 recruitment to MITF regulatory regions (Fufa et al, 2019).
Where:
  p-T240,T244-SOX10: with O-phospho-L-threonine at 240, O-phospho-L-threonine at 244
  p-T185,Y187 MAPK1 dimer = complex of 2 p-T185,Y187-MAPK1
  p-T185,Y187-MAPK1: with O-phospho-L-threonine at 185, O4'-phospho-L-tyrosine at 187
References, PMID: 31399133, 29295999

Step 35: POU3F2 binds the MITF promoter
Reaction: MITF gene + POU3F2 → POU3F2:MITF gene
Takes place in: nucleoplasm
POU3F2, also known as BRN2, is a transcription factor that has roles in neuronal development and plays roles in the development of the melanocyte lineage and in the progression of melanoma downstream of the WNT, MAPK and PI3K pathways (Goodall et al, 2004a; Goodall et al, 2004b; Bonvin et al, 2012; reviewed in Fane et al, 2019; Goding and Arnheiter, 2019; Cook et al, 2008). POU3F2 has been shown to bind directly to promoter elements upstream of the MITF gene by EMSA (Herbert et al, 2019; Goodall et al, 2008). In melanoma cells, POU3F2 has been reported as both an activator and a repressor of MITF expression (Wellbrock et al, 2008; Goodall et al, 2008). The ability of POU3F2 to bind DNA may depend in part on a conformational change in the N-terminal region in response to p38-dependent phosphorylation at residues S91 and S96, providing a link through p38 to the UV stress response (Herbert et al, 2019).
The relationship of POU3F2 and MITF expression appears to be somewhat context dependent. During melanogenesis, POU3F2 is expressed in neural crest precursor cells in a manner that depends on WNT, PI3K and MAPK signaling, but is not expressed in melanocytes that express MITF (Goodall et al, 2004a, Cook et al, 2003). During melanoma progression, POU3F2 and MITF are expressed in distinct subsets of cells within a tumor (Goodall et al, 2008, Thurber et al, 2011), possibly as the result of a negative feedback loop established through the MITF target miR-211 that downregulates POU3F2 levels (Boyle et al, 2011). POU3F2 expression has a role in driving invasion of melanoma cells, and the relative levels of MITF and POU3F2 may act to regulate the proliferative versus invasive properties of these cells (reviewed in Fane et al, 2019; Goding and Arnheiter et al, 2019).
In addition to its role at the promoter of the MITF gene, POU3F2 has also been implicated in the DNA damage response (DDR) pathway in melanoma cells by virtue of its interaction with DDR factors such as DNA-dependent protein kinases DNAPK and PRKDC, PARP1 and the Ku70/Ku80 dimer (Herbert et al, 2019). The interaction of POU3F2 and Ku70/80 dimer promotes resolution of DNA damage through the mutation prone non-homologous end-joining (NHEJ) pathway rather than through homologous recombination. In this way, POU3F2 may contribute to the high mutation burden of melanoma cell lines (Herbert et al, 2019; reviewed in Goding and Arnheiter, 2019; Fane et al, 2019). However, POU3F2 also directly activates PTEN expression, while MITF represses PTEN expression and in BRAF V600E/PTEN +/- mice, POU3F2 haploinsufficiency promotes melanoma initiation and metastasis (Hamm et al, 2021)
Where:
  POU3F2:MITF gene = complex of MITF gene, POU3F2
References, PMID: 18829533, 14708619, 21358674, 29781575, 15024080, 15024079, 31123060, 34140478, 18983536, 18628967, 21435193, 30804224

Step 36: AXL3 binds MITF promoter
Reaction: MITF gene + ALX3 → AXL3:MITF gene
Takes place in: nucleoplasm
Based on studies in African striped mouse, house mouse and chipmunk, ALX3 binds to conserved elements in the MITF promoter to repress transcription (Mallarino et al, 2016). ALX3 (aristaless-like homeobox 3) is a homeodomain protein that is expressed in neural crest derived mesenchyme and acts as a transcriptional regulator (ten Berge 1998; Perez-Villamil et al, 2004). Human and mouse ALX3 share ~90% identity and the three identified binding sites in the MITF promoter are conserved (Mallarino et al, 2016). Although in some cases ALX3 has been shown to bind DNA as a dimer, dimerization does not appear to be absolutely required and the DNA binding properties of ALX3 are impacted by interaction with other nuclear proteins and by the particular cellular environment (Perez-Villamil et al, 2004). The precise role of ALX3 in the regulation of melanocyte development and melanoma progression are not yet known.
Where:
  AXL3:MITF gene = complex of MITF gene, ALX3
References, PMID: 9676189, 15226305, 27806375

Step 37: SOX2 binds the MITF promoter
Reaction: MITF gene + SOX2 → SOX2:MITF gene
Takes place in: nucleoplasm
SOX2 is a transcriptional repressor that is present on the promoter of the MITF gene in neural crest cells prior to melanocyte fate specification. With FOXD3, SOX2 represses MITF expression and promotes instead the development of the Schwann cell precursor fate (Adameyko et al, 2012). Although the mechanisms for lifting SOX2-mediated repression in the melanocyte cell line are not known, once expressed, MITF itself represses further SOX2 expression (Adameyko et al, 2012; reviewed in Mort et al, 2015; Goding and Arnheiter, 2019).
Where:
  SOX2:MITF gene = complex of MITF gene, SOX2
References, PMID: 25670789, 31123060, 22186729

Participating genes (62): AIMP1, AIMP2, AKT3, ALX3, CDH1, CREB1, CREBBP, CSF1, CTNNB1, DARS1, EDN1, EDN3, EDNRB, EEF1E1, EP300, EPRS1, FOXD3, GSK3B, HDAC1, HINT1, IARS1, ID1, KARS1, KIT, KITLG, LARS1, LEF1, MAPK1, MAPK3, MARK3, MARS1, MC1R, MC3R, MC4R, MC5R, MITF, PAX3, POMC, POU3F2, QARS1, RARS1, RPS6KA1, SIRT1, SNAI2, SOX10, SOX2, SOX9, SUMO1, TBX3, TFE3, TFEB, TFEC, TNFSF11, UBE2I, WNT3A, XPO1, YWHAB, YWHAE, YWHAG, YWHAH, YWHAZ, ZIC1